Organism: Homo sapiens
Location: Nucleus; Cytoplasm
General function: Cell wall/membrane/envelope biogenesis
Specific function: Transcriptional coactivator for CREB1 which activates transcription through both consensus and variant cAMP response element (CRE) sites. Acts as a coactivator, in the SIK/TORC signaling pathway, being active when dephosphorylated and acts independently of CREB1 'Ser-133' phosphorylation. Enhances the interaction of CREB1 with TAF4. Regulates the expression of specific CREB-activated genes such as the steroidogenic gene, StAR. Potent coactivator of PGC1alpha and inducer of mitochondrial biogenesis in muscle cells. Also coactivator for TAX activation of the human T-cell leukemia virus type 1 (HTLV-1) long terminal repeats (LTR). In the hippocampus, involved in late-phase long- term potentiation (L-LTP) maintenance at the Schaffer collateral- CA1 synapses

Associated metabolites
Calcium; Cyclic AMP

References
PMID 14702039, PMID 15489334, PMID 18669648, PMID 17525332, PMID 15057824, PMID 9734811, PMID 14536081, PMID 14506290, PMID 12539049, PMID 14720503, PMID 15589160, PMID 15729701, PMID 16817901, PMID 16809310, PMID 16980408, PMID 17210223

Protein: CREB-regulated transcription coactivator 1 (gene CRTC1, UniProt Q6UUV9, HMDBP07632, locus 19p13.11); also called Mucoepidermoid carcinoma translocated protein 1, TORC-1, Transducer of CREB protein 1, Transducer of regulated cAMP response element-binding protein 1